preclamol
organism not stated, Comparative Toxicogenomics Database, MeSH C026539

Interactions in context:
- preclamol binds to and results in increased activity of DRD2 protein (PMID 1681090)
